Iron-sulfur cluster assembly, impaired
Key event 2342, AOP-Wiki

Level of organisation: Molecular
Upstream events: Intracellular copper, increased
Downstream events: Proteostasis, impaired; Tricarboxylic acid (TCA) cycle, disrupted; Mitochondrial electron transport chain, disrupted

Part of:
- Increase of intracellular copper leading to cuproptosis via interference with energy metabolism (AOP 590, as key event)